Transcriptional AHR Signaling Pathway
How the AHR Became Important in Cancer: The Role of Chronically Active AHR in Cancer Aggression. Zhongyan Wang, et al. Int J Mol Sci. 2021 Jan;22(1):387. PMC7795223, F1

The Transcriptional AHR Signaling Pathway. Cytoplasmic aryl hydrocarbon receptor (AHR) exists in a complex with HSP90, Immunophilin-like Ah Receptor-interacting Protein (AIP), p23, and Src 40. Once engaged with exogenous or endogenous ligands, the AHR sheds AIP and Src and translocates to the nucleus. In the nucleus the AHR dimerizes with the Aryl Hydrocarbon Nuclear Translocator (ARNT), binds to consensus Aryl Hydrocarbon Response Elements (AHREs), recruits coactivators, and transactivates a battery of genes including the hydroxylases CYP1B1 and CYP1A1, which metabolize some environmental AHR ligands into mutagenic epoxide intermediates. (Alternative AHR complexes containing NF-κB subunits, KLF6, or potentially other proteins bind to hybrid (AHRE/NFκB sites) or alternative DNA sequences to activate different sets of AHR responsive genes). CYP1B1 degrades at least some endogenous and exogenous AHR ligands in a negative feedback loop. The AHR complex can also induce IDO1/2 and/or TDO dioxygenases, which metabolize tryptophan into endogenous AHR ligands including, but not limited to, Kyn (kynurenine), in a positive feedback loop (see ). Distinct sets of genes are activated by different AHR ligands, likely a result of differential co-factor recruitment. The AHR also functions through non-transcriptional pathways not represented here.

Possible Homo sapiens genes, matched automatically to the figure's text: AHR, SRC, AIP, ARNT, CYP1B1
